2-cyclopentyl-4-(5-phenyl-1H-pyrrolo(2,3-b)pyridin-3-yl)-benzoic acid
Homo sapiens, Comparative Toxicogenomics Database, MeSH C532254

Interactions in context:
- 2-cyclopentyl-4-(5-phenyl-1H-pyrrolo(2,3-b)pyridin-3-yl)-benzoic acid inhibits the reaction [FGF23 protein results in decreased uptake of Phosphates] (PMID 27432882)
